CCL3L3 (chemokine (C-C motif) ligand 3-like 3)
Signalling relations curated in SPIKE. Organism: Homo sapiens.

- Upstream: FOXL2 activates (+) CCL3L3 by transcription regulation [Batista 2007, PMID 17360647]